Abcg1, ATP-binding cassette, sub-family G (WHITE), member 1 (Mus musculus)

Lipid-related gene in the LIPID MAPS Proteome Database (LMP001812). Gene ID 11307. UniProt Q0VDW9.

Synonyms: AW413978; Abc8; White
Map Location: 17 17
Summary: The protein encoded by this gene is a member of the superfamily of ATP-binding cassette (ABC) transporters. ABC proteins transport various molecules across extra- and intra-cellular membranes. ABC genes are divided into seven distinct subfamilies (ABC1, MDR/TAP, MRP, ALD, OABP, GCN20, White). This protein is a member of the White subfamily. The human protein is involved in macrophage cholesterol efflux and may regulate cellular lipid homeostasis in other cell types. [provided by RefSeq, Jul 2008]
Similarity: Belongs to the ABC transporter superfamily.
GO function: ADP binding (IEA); ATP binding (IEA); cholesterol transporter activity (IEA); glycoprotein transporter activity (IEA); phospholipid transporter activity (IEA); sterol-transporting ATPase activity (IEA); toxin transporter activity (IEA)
GO process: amyloid precursor protein catabolic process (IEA); cholesterol efflux (IEA); cholesterol homeostasis (IEA); cholesterol metabolic process (IEA); cholesterol transport (IDA); intracellular cholesterol transport (IEA); phospholipid efflux (IEA); phospholipid homeostasis (IEA); response to lipid (IEA)
GO component: external side of plasma membrane (IEA); Golgi apparatus (IEA); integral component of membrane (IEA); mitochondrion (IEA)
Domains: AAA+ ATPase domain; ABC transporter, G1; ABC transporter, conserved site; ABC-2 type transporter; ABC_transporter-like; P-loop containing nucleoside triphosphate hydrolase; Pigment precursor permease